One subsystem of OptFlux repository model Arabidopsis_core_model, a genome-scale metabolic model of Arabidopsis thaliana: 4 reactions and 13 genes.

- ATP + 3-Phosphoglycerate ⇌ ADP + 3-Phospho-D-glyceroyl phosphate in the chloroplast. PGA kinase (EC 2.7.2.3), encoded by PGK1 [AT3G12780] or AT1G56190.
- Glyceraldehyde 3-phosphate ⇌ Dihydroxyacetone phosphate in the chloroplast. TP isomerase (EC 5.3.1.1), encoded by 2*(TPI [AT3G55440] or TIM [AT2G21170]).
- Glyceraldehyde 3-phosphate + Dihydroxyacetone phosphate ⇌ Fructose 1,6-bisphosphate in the chloroplast. FBP aldolase (EC 4.1.2.13), encoded by 4*(PDE345 [AT2G01140] or FBA5 [AT4G26530] or FBA8 [AT3G52930] or FBA2 [AT4G38970] or FBA4 [AT5G03690] or FBA1 [AT2G21330]).
- H2O, water + Fructose 1,6-bisphosphate → Orthophosphate + Fructose 6-phosphate in the chloroplast. FBPase_h (EC 3.1.3.11), encoded by 4*(HCEF1 [AT3G54050]).

Genes: PGK1, AT1G56190, 2*, TPI, TIM, 4*, PDE345, FBA5, FBA8, FBA2, FBA4, FBA1, HCEF1

Subsystem: Calvin-Benson cycle, glycolysis